iEcDH1_1363: Alternate Carbon
Organism: Escherichia coli DH1
2 reactions and 1 gene.
The model file names no subsystems; reactions are grouped by the subsystem or pathway that their identifiers have in BiGG, VMH, KEGG or MetaCyc, so a group may be only a fragment of its pathway.

reaction | equation | compartment | EC | gene rule | PMID
ACONIs: Aconitate isomerase (spontaneous) | Trans-Aconitate ⇌ Cis-Aconitate | cytosol | 5.3.3.7 | none (spontaneous) | -
ACONMT: Trans-aconitate methyltransferase | Trans-Aconitate + S-Adenosyl-L-methionine → E-3-carboxy-2-pentenedioate 6-methyl ester + S-Adenosyl-L-homocysteine | cytosol | 2.1.1.144 | EcDH1_2127 | -